Organism: Pseudomonas syringae pv. tomato (strain ATCC BAA-871 / DC3000)

Sub-pathway: L-homocysteine from S-adenosyl-L-homocysteine
Step 1 of 1: Adenosylhomocysteinase, gene ahcY (PSPTO_5068), UniProt Q87V73, EC 3.13.2.1
  S-adenosyl-L-homocysteine + H2O = L-homocysteine + adenosine [RHEA:21708]
  Cofactors: NAD(+)
  Location: Cytoplasm
  Evidence for the pathway: by sequence model

Pathway: L-homocysteine biosynthesis (amino-acid biosynthesis) in Pseudomonas syringae pv. tomato (strain ATCC BAA-871 / DC3000).
